ferredoxin:thioredoxin disulfide oxidoreductase
KEGG reaction R09502

Equation
2 Reduced ferredoxin + Thioredoxin disulfide + 2 H+ <=> 2 Oxidized ferredoxin + Thioredoxin

Compounds
- H+ (C00080, H)
- Reduced ferredoxin (C00138)
- Oxidized ferredoxin (C00139)
- Thioredoxin (C00342, C10H14N4O4S2R4)
- Thioredoxin disulfide (C00343, C10H12N4O4S2R4)

Substrate-product pairs
- Thioredoxin / Thioredoxin disulfide (RC00013)

Enzymes
- ferredoxin:thioredoxin reductase (EC 1.8.7.2)

Cross-references
- RHEA: 42339
